Reaction: arachidonic acid:oxygen 1-oxidoreductase
KEGG reaction R07041

[Equation]
Arachidonate + [Reduced NADPH---hemoprotein reductase] + Oxygen <=> 20-HETE + [Oxidized NADPH---hemoprotein reductase] + H2O

[Compounds]
  H2O (C00001, H2O)
  Oxygen (C00007, O2)
  Arachidonate (C00219, C20H32O2)
  [Reduced NADPH---hemoprotein reductase] (C03024)
  [Oxidized NADPH---hemoprotein reductase] (C03161)
  20-HETE (C14748, C20H32O3)

[Substrate-product pairs]
  Arachidonate / 20-HETE (RC00797)

[Pathways]
  Arachidonic acid metabolism (map00590)
  Metabolic pathways (map01100)

[Enzymes]
  long-chain fatty acid omega-monooxygenase (EC 1.14.14.80)

[Orthologs]
  long-chain fatty acid omega-monooxygenase (CYP2U1, K07422): human CYP2U1
  long-chain fatty acid omega-monooxygenase (CYP4A, K07425): human CYP4A11, CYP4A22
  phylloquinone omega-hydroxylase / docosahexaenoic acid omega-hydroxylase / leukotriene-B4 20-monooxygenase (CYP4F2_3, K17726): human CYP4F3, CYP4F2

[Comment]
  CYP4A1/2/3/8/11, CYP4F1/4, CYP2U1, CYP4F2/3
